# HES7 (hes family bHLH transcription factor 7)

Organism: Homo sapiens
Source: CollecTRI
Content: signed transcription factor to target gene interactions collected from curated and text-mined resources

Repressed targets (1):
- SPRY4 (sprouty RTK signaling antagonist 4): ExTRI, NTNU curated; PMID 19440349
